Toll-like Receptors: Novel Pharmacological Targets for the Treatment of Neurological Diseases
PMC2674015

Automatic matches of the figure's words to Homo sapiens gene names (unchecked): TLR4, TIRAP, MAL, MYD88, IRAK1, TBK1, TRAF6, TRAF3, IRF3
